RHEA:76119: prostaglandin F2alpha(out) + a dicarboxylate(in) = prostaglandin F2alpha(in) + a dicarboxylate(out)

Left side:
- prostaglandin F2alpha [prostaglandin F2α(1−)] (outside): CHEBI:57404; formula C20H33O5, charge -1; SMILES CCCCC[C@H](O)/C=C/[C@@H]1[C@@H](C/C=C\CCCC(=O)[O-])[C@@H](O)C[C@H]1O
- a dicarboxylate [dicarboxylic acid dianion] (inside): CHEBI:28965; formula C2O4R, charge -2; SMILES O=C([O-])*C(=O)[O-]
Right side:
- prostaglandin F2alpha [prostaglandin F2α(1−)] (inside): CHEBI:57404; formula C20H33O5, charge -1; SMILES CCCCC[C@H](O)/C=C/[C@@H]1[C@@H](C/C=C\CCCC(=O)[O-])[C@@H](O)C[C@H]1O
- a dicarboxylate [dicarboxylic acid dianion] (outside): CHEBI:28965; formula C2O4R, charge -2; SMILES O=C([O-])*C(=O)[O-]
Reaction SMILES (left to right): CCCCC[C@H](O)/C=C/[C@@H]1[C@@H](C/C=C\CCCC(=O)[O-])[C@@H](O)C[C@H]1O.O=C([O-])*C(=O)[O-]>>CCCCC[C@H](O)/C=C/[C@@H]1[C@@H](C/C=C\CCCC(=O)[O-])[C@@H](O)C[C@H]1O.O=C([O-])*C(=O)[O-]
Status: approved, transport across a membrane, chemically balanced.
General form of 1 reaction(s):
- prostaglandin F2alpha(out) + glutarate(in) = prostaglandin F2alpha(in) + glutarate(out) (RHEA:72503)

Enzymes curated in Swiss-Prot (7 proteins, 7 organisms):
- Homo sapiens (Human): SLC22A6, Solute carrier family 22 member 6 (Q4U2R8; experimental; PMID:11907186)
- Bos taurus (Bovine): SLC22A6, Solute carrier family 22 member 6 (Q864Z3; by similarity)
- Macaca fascicularis (Crab-eating macaque) (Cynomolgus monkey): SLC22A6, Solute carrier family 22 member 6 (Q4W8A3; by similarity)
- Mus musculus (Mouse): Slc22a6, Solute carrier family 22 member 6 (Q8VC69; by similarity)
- Oryctolagus cuniculus (Rabbit): SLC22A6, Solute carrier family 22 member 6 (Q9TSY7; by similarity)
- Rattus norvegicus (Rat): Slc22a6, Solute carrier family 22 member 6 (O35956; by similarity)
- Sus scrofa (Pig): SLC22A6, Solute carrier family 22 member 6 (Q8MK48; by similarity)

Literature: PMID:11907186
